Transcriptome and metabolome after porcine hemodynamic-directed CPR compared with standard CPR and sham controls
Transcriptome and metabolome after porcine hemodynamic-directed CPR compared with standard CPR and sham controls. Kumaran Senthil, et al. Resusc Plus. 2022 Jun;10:100243. PMC9111986, F3

Cerebral cortex metabolite profiles of animals receiving HD-CPR are similar to sham animals that did not undergo cardiac arrest, while Std-CPR animals exhibited a distinct metabolite profile. A. PCA loadings plot for the first two principal components for all metabolite expression indicate HD-CPR and sham are similar to one another, but distinct from Std-CPR animals. B. Assembly of major metabolic pathways in the brain with differentially expressed metabolites shaded. Branched chain amino acid metabolic pathway is altered in Std-CPR animals. C. Std-CPR animals exhibited an increase in all branched chain amino acids compared to both HD-CPR and sham animals in cerebral cortex at 24 h after CA.
